THAP6 (Homo sapiens): relations recorded in Comparative Toxicogenomics Database
Pathway Commons computed the links between genes from records about chemicals. Many just mean that two genes share a chemical or a treatment in the cited papers.

THAP6 is affected by 2-palmitoylglycerol [PMID 37199045]; CGP 52608 [PMID 28238834]; Delta(9)-tetrahydrocannabinol [PMID 29691375]; aflatoxin B1 [PMID 27153756]; benzo[a]pyrene diol epoxide I [PMID 26238291]; cyclosporin A [PMID 20106945, 25562108]; dicrotophos [PMID 28302478]; doxorubicin [PMID 29803840]; methylmercury chloride [PMID 28001369]; paracetamol [PMID 26690555]; sunitinib [PMID 31533062]; trichostatin A [PMID 26272509]; valproic acid [PMID 29154799].
THAP6 is in a complex with RORA.